Organism: Saccharomyces cerevisiae S288C

Components:
- RTT107 (Regulator of Ty1 transposition protein 107, UniProt P38850)
- RTT101 (Cullin-8, UniProt P47050)
- MMS22 (E3 ubiquitin-protein ligase substrate receptor MMS22, UniProt Q06164)
- MMS1 (E3 ubiquitin-protein ligase linker protein MMS1, UniProt Q06211)
- HRT1 (RING-box protein HRT1, UniProt Q08273)

EC: 2.3.2
Evidence: biological system reconstruction evidence based on inference from background scientific knowledge used in manual assertion (ECO:0005547)
References: PMID 20139071, PMID 21554755

Complex: CUL8-MMS1-MMS22-ESC4 E3 ubiquitin ligase complex
Complex Portal accession: CPX-1157
Also called: CRL complex; Cullin-RING ligase complex

Ubiquitin ligase complex required for the ubiquition of acetylated histone H3, thus facilitating nucleosome assembly during replication and promoting replication progression during S-phase. RTT107 may recruit and help load the complex onto a DNA damage site at or near a stalled replication fork.

Properties: A typical Cullin-RING ligase consists of the RING protein HRT1, a cullin, a linker protein, and a substrate receptor. The globular HRT1 binds the E2 enzyme and appears to stimulate ubiquitin transfer by induction of subtle structural changes.

Gene Ontology: ubiquitin protein ligase activity (GO:0061630); damaged DNA binding (GO:0003684); Cul8-RING ubiquitin ligase complex (GO:0035361); nucleosome assembly (GO:0006334)